LexA regulon
Roseobacter sp. MED193, RegPrecise 3

Biological process: SOS response
Effector: DNA damage
Regulator family: LexA
Regulator locus tag: MED193_03687
Regulog: LexA - Rhodobacterales
Regulator type: Transcription factor
Regulation mode: repressor
Size: 14 genes in 9 operons
Method: comparative genomics reconstruction; positions are relative to the first gene's start codon

Regulated operons:
- umuD-umuC. Site: GAACAAAGGCAGAAC at -30 (score 0.2). Genes: umuD (MED193_12418): DNA polymerase V, subunit UmuD; umuC (MED193_12423): DNA polymerase V, subunit UmuC.
- uvrD. Site: GAACAGAATGCGAAC at -57 (score 1.3). Genes: uvrD (MED193_07538): ATP-dependent DNA helicase II.
- lexA. Sites: ACACAAAACGGGAAC at -58 (score -0.5); GAACATGAATAGAAC at -47 (score 1.5). Genes: lexA (MED193_03687): SOS-response repressor and protease LexA (EC 3.4.21.88).
- ruvC-ruvA-ruvA-ruvB. Site: GTTCGCCTTTTGTGC at -64 (score 5.3). Genes: ruvC (MED193_09210): Crossover junction endodeoxyribonuclease RuvC (EC 3.1.22.4); ruvA (MED193_09205): Holliday junction DNA helicase RuvA; ruvA (MED193_09200): Holliday junction DNA helicase RuvA; ruvB (MED193_09195): Holliday junction DNA helicase RuvB.
- uvrA. Site: GTTCTTCTAACGTTC at -117 (score 4.8). Genes: uvrA (MED193_03447): Excinuclease ABC subunit A.
- PF04055. Site: GTTCTTCATTTGTTC at -39 (score 5.2). Genes: PF04055 (MED193_22781): Radical SAM domain protein.
- recA. Site: GTTCTCCTTTTGACC at -93 (score 4.8). Genes: recA (MED193_04366): Recombinase A.
- PF06319. Site: GTTCTCTTATTGTTC at -26 (score 5.2). Genes: PF06319 (MED193_08438): Transcription elongation factor.
- umuD-umuC. Site: GTTCACTTTATGTTC at -44 (score 5.1). Genes: umuD (MED193_12443): DNA polymerase V, subunit UmuD; umuC (MED193_12438): DNA polymerase V, subunit UmuC.
